Pathway figure: Effect of plane of nutrition in early life on the transcriptome of visceral adipose tissue in Angus heifer calves
Paper: Effect of plane of nutrition in early life on the transcriptome of visceral adipose tissue in Angus heifer calves. Kate Keogh, et al. Sci Rep. 2021;11:9716. PMC8102595, F1
Candidate Homo sapiens genes, from OCR of the figure and alias matching: SIRT2, ATG7, BMP2, SMAD1, CLOCK, FOXC2, EGR2, SENP2, RBP1, LPIN1, MSC, EBP, CEBPA, CTNNB1, EZH2, EBF1, LEP, FABP4, LPL, KLF3, CTBP1, CTBP2, SETDB1, FBXW7, BSCL2

Caption: Aidpogenesis signalling pathway significantly enriched following altered plane of nutrition for the first 21 weeks of life in visceral adipose of heifer calves. Genes highlighted in red indicate genes that displayed greater expression in calves on the High (HI) plane of nutrition compared to calves fed a Moderate dietary intake (MOD). Genes highlighted in green indicate genes that displayed lower expression in HI calves compared to MOD calves. The Adipogenesis signalling pathway image was generated through the use of IPA (QIAGEN Inc., https://www.qiagenbio-informatics.com/products/ingenuity-pathway-analysis)24.
